L-valine biosynthesis in Salmonella choleraesuis (strain SC-B67)

Class: Amino-acid biosynthesis

Sub-pathway: L-valine from pyruvate
Step 2 of 4: Ketol-acid reductoisomerase (NADP(+)), gene ilvC (SCH_3814), UniProt Q57HU2, EC 1.1.1.86
  (2R)-2,3-dihydroxy-3-methylbutanoate + NADP(+) = (2S)-2-acetolactate + NADPH + H(+) [RHEA:22068]
  (2R,3R)-2,3-dihydroxy-3-methylpentanoate + NADP(+) = (S)-2-ethyl-2-hydroxy-3-oxobutanoate + NADPH + H(+) [RHEA:13493]
  Cofactors: Mg(2+)
  Function: Involved in the biosynthesis of branched-chain amino acids (BCAA). Catalyzes an alkyl-migration followed by a ketol-acid reduction of (S)-2-acetolactate (S2AL) to yield (R)-2,3-dihydroxy-isovalerate. In the isomerase reaction, S2AL is rearranged via a Mg-dependent methyl migration to produce 3-hydroxy-3-methyl-2-ketobutyrate (HMKB). In the reductase reaction, this 2-ketoacid undergoes a metal-dependent reduction by NADPH to yield (R)-2,3-dihydroxy-isovalerate.
  Evidence for the pathway: by sequence model
Step 3 of 4: Dihydroxy-acid dehydratase, gene ilvD (SCH_3809), UniProt Q57HU7, EC 4.2.1.9
  (2R)-2,3-dihydroxy-3-methylbutanoate => 3-methyl-2-oxobutanoate + H2O [RHEA:24809]
  (2R,3R)-2,3-dihydroxy-3-methylpentanoate => (S)-3-methyl-2-oxopentanoate + H2O [RHEA:27694]
  Cofactors: [2Fe-2S] cluster, Mg(2+)
  Function: Functions in the biosynthesis of branched-chain amino acids. Catalyzes the dehydration of (2R,3R)-2,3-dihydroxy-3-methylpentanoate (2,3-dihydroxy-3-methylvalerate) into 2-oxo-3-methylpentanoate (2-oxo-3-methylvalerate) and of (2R)-2,3-dihydroxy-3-methylbutanoate (2,3-dihydroxyisovalerate) into 2-oxo-3-methylbutanoate (2-oxoisovalerate), the penultimate precursor to L-isoleucine and L-valine, respectively.
  Evidence for the pathway: by sequence model
